MNXR102160: 3-Oxo-glutaryl-[ACP] methyl ester reductase

Reaction: 3-Oxo-glutaryl-[acyl-carrier protein] methyl ester + NADPH = NADP(+) + 3-Hydroxyglutaryl-[acyl-carrier protein] methyl ester
Not balanced or not checked.

The same reaction in each source database:
- BiGG OGMEACPR (3-Oxo-glutaryl-[ACP] methyl ester reductase): 3-Hydroxyglutaryl-[acyl-carrier protein] methyl ester + Nicotinamide adenine dinucleotide phosphate = H+ + Nicotinamide adenine dinucleotide phosphate - reduced + 3-Oxo-glutaryl-[acyl-carrier protein] methyl ester
